Relations of Homo sapiens SCARB1 in Comparative Toxicogenomics Database, through Pathway Commons
Pathway Commons computed the links between genes from records about chemicals. Many just mean that two genes share a chemical or a treatment in the cited papers.

SCARB1 catalyses a step that follows the step catalysed by ABCA1 [PMID 16030523, 17533223, 21291703]; ACHE [PMID 17533223, 21291703, 23688862]; ANGPTL4 [PMID 17533223, 21291703, 28842503]; APOA1 [PMID 17533223, 21291703]; APOA4 [PMID 16030523, 17533223, 21291703]; APOC3 [PMID 16030523, 17533223, 21291703]; APOE [PMID 16030523, 17289397, 17533223, 21291703]; CETP [PMID 16030523, 17533223, 17931083, 21291703, 25914138]; LEPR [PMID 14625131, 17533223, 21291703]; LIPC [PMID 12403660, 16030523, 17533223, 21291703]; LPL [PMID 16030523, 17533223, 21291703]; MMP9 [PMID 17533223, 21291703, 26637202]; PLTP [PMID 12754275, 17533223, 21291703]; PON1 [PMID 9699900, 16030523, 16238680, 17533223, 21291703, 23628180]; PON2 [PMID 9699900, 16030523, 17533223, 21291703]; TNF [PMID 17533223, 17823444, 21291703].
SCARB1 controls expression of CXCL8 [PMID 34653535]; IL1A [PMID 34653535]; IL1B [PMID 34653535]; IL6 [PMID 34653535]; TGFA [PMID 34653535].
SCARB1 has its expression controlled by BMP4 [PMID 34480604]; CAT [PMID 22442701]; EGF [PMID 34480604]; ESR1 [PMID 17673517]; FGF1 [PMID 34480604]; FGF19; FGF2 [PMID 34480604]; FGF9 [PMID 34480604]; HGF [PMID 34480604]; IGF1 [PMID 31226463]; INHBA [PMID 34480604]; NOG [PMID 27188386]; NR1H4 [PMID 22540009]; PPARA [PMID 18981156]; RHOA [PMID 18981156]; WNT3A [PMID 34480604].
SCARB1 has its state changed by ALDH2 [PMID 22442701, 25263579]; APP [PMID 17964426, 22442701]; BGN [PMID 22442701, 35234341]; CP [PMID 12572680, 22442701]; CYP3A4 [PMID 17673517, 22524704]; OTUB1 [PMID 22442701, 35234341]; SLC7A11 [PMID 22442701, 35234341]; TRA2B [PMID 17673517].
SCARB1 is affected by (+)-catechin [PMID 24763279]; 1-naphthyl isothiocyanate [PMID 27344345]; 14-Deoxy-11,12-didehydroandrographolide [PMID 22101062]; 17alpha-ethynylestradiol [PMID 17673517, 27344345]; 17beta-estradiol [PMID 17879945, 23019147, 31614463]; 2-palmitoylglycerol [PMID 37199045]; 4,4'-sulfonyldiphenol [PMID 31945527]; 4-hydroxynon-2-enal; 8-Br-cAMP [PMID 22079614]; 9-cis-retinoic acid [PMID 16142410]; Arsenic [PMID 25304211]; Bardoxolone methyl [PMID 34480604]; CHIR 99021 [PMID 34480604]; Copper [PMID 20971185]; Dasatinib [PMID 30996006]; Enterolactone [PMID 19167446]; FR900359 [PMID 37730182]; GW 3965 [PMID 30036686]; GW 4064 [PMID 22540009]; L-ascorbic acid [PMID 34480604]; L-ascorbic acid 2-phosphate [PMID 34480604]; Mercury [PMID 19937285]; N(alpha)-methyl-L-tryptophan [PMID 31054353]; N-benzyloxycarbonyl-L-leucyl-L-leucyl-L-leucinal [PMID 22442701]; Niacin [PMID 15037193, 21291703].
SCARB1 is affected by Nicotine [PMID 30036686]; Nicotinic acid [PMID 15037193, 21291703]; Resveratrol [PMID 19167446, 23041272, 24423486]; Ro 31-8220 [PMID 15037193]; Rosiglitazone [PMID 15183127, 16386711, 22240665]; Sodium salicylate [PMID 16816107]; XAV939 [PMID 34480604]; acetylsalicylic acid [PMID 15037193, 16816107, 20137092]; acrylamide [PMID 28959563, 32763439]; aflatoxin B1 [PMID 20106945, 27153756]; all-trans-retinoic acid [PMID 23724009, 33167477]; aluminium oxide [PMID 19464052]; arotinoid acid [PMID 34480604]; atorvastatin [PMID 15183127]; benzo[a]pyrene [PMID 27901495, 30157460, 32234424]; bisphenol A [PMID 30903817, 31601247]; cannabinoid [PMID 17205118]; carcinogenic agent [PMID 22269147]; chenodeoxycholic acid [PMID 22540009, 32152650]; cisplatin [PMID 27392435, 27594783]; cobalt dichloride [PMID 19320972, 22941251]; cocaine [PMID 17205118]; copper(II) sulfate [PMID 19549813]; cortisol [PMID 31075344, 34480604]; coumestrol [PMID 19167446].
SCARB1 is affected by cyclosporin A [PMID 20106945, 25562108, 32152650, 32253466]; deoxycholic acid [PMID 22540009, 32152650]; diazinon [PMID 22964155]; dibenziodolium [PMID 22442701]; dibutyl phthalate [PMID 14617579, 15141095, 15987825, 17379624, 17884934, 19560483 and 8 more]; dicrotophos [PMID 28302478]; diethyl maleate [PMID 34480604]; disodium selenite [PMID 18514395]; dorsomorphin [PMID 27188386]; entinostat [PMID 26272509, 27188386]; ethanol [PMID 31075344, 31226463]; ezetimibe [PMID 16177187]; fenofibrate [PMID 16816107]; glycochenodeoxycholic acid [PMID 32152650]; glycocholic acid [PMID 32152650]; glycodeoxycholic acid [PMID 32152650]; hydrogen peroxide [PMID 22442701]; ketoconazole [PMID 36621641]; lead(0) [PMID 28903495]; lithocholic acid [PMID 15883047]; methyl methanesulfonate [PMID 23649840]; methyltestosterone [PMID 27344345]; mifepristone [PMID 31075344]; mono(5-carboxy-2-ethylpentyl) phthalate [PMID 34438493]; mutagen [PMID 22269147].
SCARB1 is affected by nefazodone [PMID 32152650]; nickel atom [PMID 24768652, 25583101]; obeticholic acid [PMID 27939613]; paracetamol [PMID 21420995, 33387578]; perfluorohexanesulfonic acid [PMID 21705711, 25812627]; perfluorononanoic acid [PMID 25812627]; perfluorooctane-1-sulfonic acid [PMID 21705711, 32253466]; perfluorooctanoic acid [PMID 17681415, 19162173, 25812627, 30508572, 30657992, 32253466]; phencyclidine [PMID 17205118]; polychlorobiphenyl [PMID 21334430]; potassium chromate [PMID 22714537]; rifampicin [PMID 15883047]; ritonavir [PMID 17879945]; rotenone [PMID 33512557]; selenomethionine [PMID 17222674]; selenomethylselenocysteine [PMID 18514395]; simvastatin [PMID 18981156]; temozolomide [PMID 31758290]; valproic acid [PMID 15901671, 22045034, 25979313, 28001369, 29501571]; vecuronium bromide [PMID 30036686].